Pathway: molybdopterin biosynthesis
Organism: Brucella anthropi (strain ATCC 49188 / DSM 6882 / CCUG 24695 / JCM 21032 / LMG 3331 / NBRC 15819 / NCTC 12168 / Alc 37) (Ochrobactrum anthropi)

Class: Cofactor biosynthesis

Member: Cyclic pyranopterin monophosphate synthase, gene moaC (Oant_2047), UniProt A6X0K9, EC 4.6.1.17
  (8S)-3',8-cyclo-7,8-dihydroguanosine 5'-triphosphate = cyclic pyranopterin phosphate + diphosphate [RHEA:49580]
  Function: Catalyzes the conversion of (8S)-3',8-cyclo-7,8-dihydroguanosine 5'-triphosphate to cyclic pyranopterin monophosphate (cPMP).
  Evidence for the pathway: by sequence model
